Mitochondrial Control of Innate Immunity and Inflammation
Mitochondrial Control of Innate Immunity and Inflammation. Hyo Sun Jin, et al. Immune Netw. 2017 Apr;17(2):77-88. PMC5407986, F2

. Positive and negative regulation of MAVS-mediated antiviral signaling pathway. Upon viral infection, sensing of viral dsRNA by RLRs induces the formation of MAVS signalosome on mitochondria followed by promotion in downstream IFN synthesis. TNF receptor-associated factor 6 (TRAF6), TNFR1–associated death domain protein (TRADD), tripartite motif 14 (TRIM14) and pyruvate carboxylase (PC) modulates canonical NF-κB signaling pathway. Activated IκB kinase (IKK) complex (IKK α/β/γ) induces phosphorylation of NF–κB inhibitor–α (IκBα), resulting in NF–κB nuclear translocation and transcriptional activation of proinflammatory cytokines gene expression. MAVS also interacts with TRAF2/3, TANK, IKKe and TBK1. TBK1-mediated phosphorylation of IRF3 and IRF7 and subsequent their dimerization promotes type I IFN gene expression through nuclear translocation. Various molecules are involved in negative regulation of MAVS signaling. Poly(RC)-binding protein (PCBP) 1 and PCBP2 induces Lys48-linked polyubiquitination of MAVS, resulting in its proteasomal proteosomal degradation. Also, Smad ubiquitin regulatory factor 2 (Smurf2) binding to MAVS reduces antiviral type I IFN production through proteosomal degradation of MAVS. 20S proteasomal subunit PSMA7 negatively regulates MAVS signaling by promoting degradation, NLR family member X1 (NLRX1) downregulates type I IFN production by inhibiting between MAVS and RIG-I direct interaction. Cytochrome c oxidase (CcO) complex subunit (COX5B) downregulates type I IFN production by physical interaction with MAVS. UBX-domain-containing protein UBXN1 inhibit MAVS oligomerization, resulting in inhibition of antiviral signaling pathway.

Candidate Homo sapiens genes, from OCR of the figure and alias matching: CTD, MAVS, UBXN1, NLRX1, COX5B, TBK1, IRF7, IRF3, PC, TRAF6, TRIM14, TRADD, TANK, TRAF2, TRAF3, PCBP1, PCBP2, PSMA7, SMURF2
